Combinatorial pathway balancing provides biosynthetic access to 2-fluoro-cis,cis-muconate in engineered Pseudomonas putida
Combinatorial pathway balancing provides biosynthetic access to 2-fluoro-cis,cis-muconate in engineered Pseudomonas putida. Nicolas T. Wirth, et al. Chem Catal. 2021 Nov 18;1(6):1234-1259. PMC8711041, F1

(Fluoro)benzoate degradation in wild-type Pseudomonas species(A) Biochemical activities acting on benzoate and its fluorine (F)-substituted derivatives 2-FBz, 3-FBz, and 4-FBz. Positive transcriptional regulation by BenR and CatR in P. putida is indicated with a “+” symbol. Enzymes participating in the conversion of 3-FBz to 2-FMA are identified by their corresponding EC numbers.(B) Chromosomal organization of genes encoding the ortho-cleavage pathway. BenABC, benzoate 1,2-dioxygenase; BenD, 1,2-dihydrodihydroxybenzoate dehydrogenase; CatA, catechol 1,2-dioxygenase; CatB, muconate cycloisomerase; CatC, muconolactone δ-isomerase; BenR, transcriptional regulator; CatR, LysR family transcriptional regulator; 1,2-DHB, 1,2-dihydrodihydroxybenzoate; 2-F-1,2-DHB, 2-F-1,2-dihydrodihydroxybenzoate; 3-F-1,2-DHB, 3-F-1,2-dihydrodihydroxybenzoate; 4-F-1,2-DHB, 4-F-1,2-dihydrodihydroxybenzoate; 5-F-DHB, 5-F-1,2-dihydrodihydroxybenzoate; 6-F-DHB, 6-F-1,2-dihydrodihydroxybenzoate; 2-FMA, 2-F-cis,cis-muconate; 3-FMA, 3-F-cis,cis-muconate; TCA cycle, tricarboxylic acid cycle. Genomic coordinates are given in bps.See also for further details.

Possible Homo sapiens genes, matched automatically to the figure's text: AKT1, PTK2B, KCNK1, SLC25A5, KLRG1, CISH, TYRP1
